Organism: Rattus norvegicus (Rat)

Sub-pathway: L-methionine from L-homocysteine (BhmT route)
Step 1 of 1: Betaine--homocysteine S-methyltransferase 1, gene Bhmt, UniProt O09171, EC 2.1.1.5
  L-homocysteine + glycine betaine => N,N-dimethylglycine + L-methionine [RHEA:22336] PMID:12487625, PMID:28288879
  Cofactors: Zn(2+)
  Location: Cytoplasm, cytosol. Nucleus
  Function: Involved in the regulation of homocysteine metabolism. Converts betaine and homocysteine to dimethylglycine and methionine, respectively. This reaction is also required for the irreversible oxidation of choline.
  Evidence for the pathway: curator inference (PMID:12487625)
Step 1 of 1: S-methylmethionine--homocysteine S-methyltransferase BHMT2, gene Bhmt2, UniProt Q68FT5, EC 2.1.1.10
  S-methyl-L-methionine + L-homocysteine = 2 L-methionine + H(+) [RHEA:26337]
  Cofactors: Zn(2+)

Sub-pathway: L-methionine from L-homocysteine (MetH route)
Step 1 of 1: Methionine synthase, gene Mtr, UniProt Q9Z2Q4, EC 2.1.1.13
  (6S)-5-methyl-5,6,7,8-tetrahydrofolate + L-homocysteine => (6S)-5,6,7,8-tetrahydrofolate + L-methionine [RHEA:11172] PMID:9219091, PMID:9972236
  Cofactors: methylcob(III)alamin, Zn(2+)
  Location: Cytoplasm
  Evidence for the pathway: curator inference (PMID:9219091)

Pathway: L-methionine biosynthesis via de novo pathway (amino-acid biosynthesis) in Rattus norvegicus (Rat).
